# FYN-PAG1-KHDRBS1-RASA1 complex

Organism: Homo sapiens
Source: CORUM
Cell line: anergic T cells
Purification: coimmunoprecipitation
Reference: PMID 17389760

The presence of this multimolecular complex (PAG1, FYN, KHDRBS1, and RASA1) within lipid rafts is ideally positioned to block Ras activation, because Ras-GDP is itself raft-localized. Therefore, an enhanced recruitment of RasGAP to this membrane compartment would stimulate the rapid hydrolysis of any Ras-GTP that forms, thus effectively shutting down Ras.

Subunits (4):
- PAG1 (phosphoprotein membrane anchor with glycosphingolipid microdomains 1): Phosphoprotein associated with glycosphingolipid-enriched microdomains 1
- FYN (FYN proto-oncogene, Src family tyrosine kinase): Tyrosine-protein kinase Fyn
- RASA1 (RAS p21 protein activator 1): Ras GTPase-activating protein 1
- KHDRBS1 (KH RNA binding domain containing, signal transduction associated 1): KH domain-containing, RNA-binding, signal transduction-associated protein 1

Synonyms: FYN-PAG1-SAM68-RasGAP complex
Functions: T cell anergy
